Ortholog: NapC/NirT family cytochrome c
KEGG ortholog K02569
Symbol: napC

Functional classification
KEGG Orthology (KO) > Not Included in Pathway or Brite > Unclassified: metabolism > Energy metabolism

Genes in model organisms
Escherichia coli K-12 MG1655: napC
Pseudomonas aeruginosa PAO1: napC

Cross-references
COG: COG3005

References
Delgado MJ et al. The Bradyrhizobium japonicum napEDABC genes encoding the periplasmic nitrate reductase are essential for nitrate respiration. Microbiology 149:3395-403 (2003) doi:10.1099/mic.0.26620-0
Jungst A et al. The nirSTBM region coding for cytochrome cd1-dependent nitrite respiration of Pseudomonas stutzeri consists of a cluster of mono-, di-, and tetraheme proteins. FEBS Lett 279:205-9 (1991) PMID:2001732
Marritt SJ et al. A functional description of CymA, an electron-transfer hub supporting anaerobic respiratory flexibility in Shewanella. Biochem J 444:465-74 (2012) doi:10.1042/BJ20120197
